Reaction: tryptamine,hydrogen-donor:oxygen oxidoreductase (4-hydroxylating)
KEGG reaction R11912

Equation
Tryptamine + Reduced acceptor + Oxygen <=> 4-Hydroxytryptamine + Acceptor + H2O

Compounds
* H2O (C00001, H2O)
* Oxygen (C00007, O2)
* Acceptor (C00028)
* Reduced acceptor (C00030)
* Tryptamine (C00398, C10H12N2)
* 4-Hydroxytryptamine (C21762, C10H12N2O)

Substrate-product pairs
* Tryptamine / 4-Hydroxytryptamine (RC00046)

Pathways
* Indole alkaloid biosynthesis (map00901)
* Metabolic pathways (map01100)
* Biosynthesis of secondary metabolites (map01110)

Modules
* Psilocybin biosynthesis, tryptophan => psilocybin (M00962)

Enzymes
* tryptamine 4-monooxygenase (EC 1.14.99.59)

Orthologs
* tryptamine 4-monooxygenase (PSIH, K22434)

Cross-references
* RHEA: 15868
